TOS2 (SGD:S000003453)
GO-CAM causal activity model. Organism: Saccharomyces cerevisiae S288C.

Annotated activities:
- TOS2 acts in negative regulation of mitotic cytokinesis [mutant phenotype: PMID 16816427]
- TOS2 has no recorded molecular function [no data found: GO_REF:0000015]
- TOS2 acts in maintenance of protein location in cell (occurs in site of polarized growth; input CDC24) [genetic interaction: PMID 14872283]
Other statements:
- TOS2 (located in cellular bud neck) [direct assay: PMID 11489916]
- TOS2 (located in cellular bud neck) [direct assay: PMID 15282802]
- TOS2 (located in cellular bud tip) [direct assay: PMID 11489916]
- TOS2 (located in cellular bud tip) [direct assay: PMID 15282802]
- TOS2 (located in cellular bud) [high throughput direct assay: PMID 26928762]
- TOS2 (located in incipient cellular bud site) [direct assay: PMID 11489916]